Target: PTGES2
Organism: Homo sapiens
Identifier: Q9H7Z7
Protein name: Prostaglandin E synthase 2

Regulation collected from pathway and interaction resources:
1. Signalling regulators without a cited paper, each activates PTGES2: HERPUD1 [Wang]
2. hsa-miR-146;hsa-miR-146a targets the mRNA of PTGES2 [miRTarBase; PMID 23589616]
3. Binding partners, no direction known: CEBPB [HPRD, Wang; PMID 15879117]; EXOSC10 [HPRD, SPIKE; PMID 15231747]

Intercellular roles and location: extracellular, intracellular, receptor, transmembrane